Equation: L-allo-threonine + NADP(+) = aminoacetone + CO2 + NADPH
Left side:
- L-allo-threonine [L-allothreonine zwitterion]: CHEBI:58585; formula C4H9NO3, charge 0; SMILES C[C@H](O)[C@H]([NH3+])C(=O)[O-]
- NADP(+) [NADP(3−)]: CHEBI:58349; formula C21H25N7O17P3, charge -3; SMILES NC(=O)c1ccc[n+]([C@@H]2O[C@H](COP(=O)([O-])OP(=O)([O-])OC[C@H]3O[C@@H](n4cnc5c(N)ncnc54)[C@H](OP(=O)([O-])[O-])[C@@H]3O)[C@@H](O)[C@H]2O)c1
Right side:
- aminoacetone [ammonioacetone]: CHEBI:58320; formula C3H8NO, charge 1; SMILES CC(=O)C[NH3+]
- CO2 [carbon dioxide]: CHEBI:16526; formula CO2, charge 0; SMILES O=C=O
- NADPH [NADPH(4−)]: CHEBI:57783; formula C21H26N7O17P3, charge -4; SMILES NC(=O)C1=CN([C@@H]2O[C@H](COP(=O)([O-])OP(=O)([O-])OC[C@H]3O[C@@H](n4cnc5c(N)ncnc54)[C@H](OP(=O)([O-])[O-])[C@@H]3O)[C@@H](O)[C@H]2O)C=CC1
Reaction SMILES (left to right): C[C@H](O)[C@H]([NH3+])C(=O)[O-].NC(=O)C1=CC=C[N+]([C@@H]2O[C@H](COP(=O)([O-])OP(=O)([O-])OC[C@H]3O[C@@H](N4C=NC5=C4N=CN=C5N)[C@H](OP(=O)([O-])[O-])[C@@H]3O)[C@@H](O)[C@H]2O)=C1>>CC(=O)C[NH3+].O=C=O.NC(=O)C1=CN([C@@H]2O[C@H](COP(=O)([O-])OP(=O)([O-])OC[C@H]3O[C@@H](N4C=NC5=C4N=CN=C5N)[C@H](OP(=O)([O-])[O-])[C@@H]3O)[C@@H](O)[C@H]2O)C=CC1
Status: approved, chemically balanced.

Enzymes curated in Swiss-Prot (8 proteins, 8 organisms):
- Escherichia coli (strain K12): ydfG (P39831; experimental; PMID:12535615)
- Saccharomyces cerevisiae (strain ATCC 204508 / S288c) (Baker's yeast): YMR226C (Q05016; experimental; PMID:12535615)
- Escherichia coli O157:H7: ydfG (Q8X505; by similarity)
- Escherichia coli O6:H1 (strain CFT073 / ATCC 700928 / UPEC): ydfG (Q8FHD2; by similarity)
- Salmonella typhi: ydfG (P69935; by similarity)
- Salmonella typhimurium (strain LT2 / SGSC1412 / ATCC 700720): ydfG (P69936; by similarity)
- Schizosaccharomyces pombe (strain 972 / ATCC 24843) (Fission yeast): SPAC521.03 (Q9P7B4; by similarity)
- Shigella flexneri: ydfG (Q83RE8; by similarity)

Literature: PMID:12535615

Enzyme classification: EC 1.1.1.381, 3-hydroxy acid dehydrogenase
Cross-references: EcoCyc RXN-16001; MetaCyc RXN-16001; KEGG R10852
Comment: Multi-step reaction: RHEA:30058 + RHEA:25656.
Rhea entry RHEA:43524.
